Organism: Schizosaccharomyces pombe
Source: Gene Ontology annotations (PomBase) (part 2 of 2)

- pho84 (SPBC8E4.01c), inorganic phosphate transporter: target of RNA polymerase II cis-regulatory region sequence-specific DNA binding, high-throughput direct assay, PMID 40015273
- pho1 (SPBP4G3.02), extracellular acid phosphatase Pho1: target of RNA polymerase II cis-regulatory region sequence-specific DNA binding, high-throughput direct assay, PMID 40015273
- mpe1 (SPBP8B7.15c), RBBP6 family ubiquitin-protein ligase E3: target of RNA polymerase II cis-regulatory region sequence-specific DNA binding, high-throughput direct assay, PMID 40015273
- SPOM_SPBPB21E7.08 (SPBPB21E7.08), pseudo: target of RNA polymerase II cis-regulatory region sequence-specific DNA binding, high-throughput direct assay, PMID 40015273
- SPOM_SPBTRNAGLU.05 (SPBTRNAGLU.05), tRNA-Glu: target of RNA polymerase II cis-regulatory region sequence-specific DNA binding, high-throughput direct assay, PMID 40015273
- oca2 (SPCC1020.10), serine/threonine protein kinase Oca2: target of RNA polymerase II cis-regulatory region sequence-specific DNA binding, high-throughput direct assay, PMID 40015273
- msy1 (SPCC1183.11), MS ion channel protein 1: target of RNA polymerase II cis-regulatory region sequence-specific DNA binding, high-throughput direct assay, PMID 40015273
- meu10 (SPCC1223.12c), GPI-anchored protein Meu10: target of RNA polymerase II cis-regulatory region sequence-specific DNA binding, high-throughput direct assay, PMID 40015273
- cbf12 (SPCC1223.13), DNA-binding transcription factor, CBF1/Su(H)/LAG-1 family Cbf12: target of RNA polymerase II cis-regulatory region sequence-specific DNA binding, high-throughput direct assay, PMID 40015273
- SPOM_SPCC1235.01 (SPCC1235.01), uncharacterized protein: target of RNA polymerase II cis-regulatory region sequence-specific DNA binding, high-throughput direct assay, PMID 40015273
- wtf11 (SPCC1281.08), wtf element Wtf11: target of RNA polymerase II cis-regulatory region sequence-specific DNA binding, high-throughput direct assay, PMID 40015273
- mug150 (SPCC1322.07c), protein mug150: target of RNA polymerase II cis-regulatory region sequence-specific DNA binding, high-throughput direct assay, PMID 40015273
- srk1 (SPCC1322.08), MAPK-activated protein kinase Srk1: target of RNA polymerase II cis-regulatory region sequence-specific DNA binding, high-throughput direct assay, PMID 40015273
- fil1 (SPCC1393.08), zf-GATA type transcription factor: target of RNA polymerase II cis-regulatory region sequence-specific DNA binding, high-throughput direct assay, PMID 40015273
- ten1 (SPCC1393.14), telomere cap complex subunit Ten1: target of RNA polymerase II cis-regulatory region sequence-specific DNA binding, high-throughput direct assay, PMID 40015273
- lsc2 (SPCC1620.08), succinate-CoA ligase beta subunit Lsc2: target of RNA polymerase II cis-regulatory region sequence-specific DNA binding, high-throughput direct assay, PMID 40015273
- sap1 (SPCC1672.02c), switch-activating protein Sap1: target of RNA polymerase II cis-regulatory region sequence-specific DNA binding, high-throughput direct assay, PMID 40015273
- mis16 (SPCC1672.10), histone H4 chaperone, CENP-A recruiting complex CENP-A chaperone Mis16: target of RNA polymerase II cis-regulatory region sequence-specific DNA binding, high-throughput direct assay, PMID 40015273
- tho3 (SPCC18B5.10c), THO complex subunit Tho3: target of RNA polymerase II cis-regulatory region sequence-specific DNA binding, high-throughput direct assay, PMID 40015273
- SPOM_SPCC191.10 (SPCC191.10), uncharacterized protein: target of RNA polymerase II cis-regulatory region sequence-specific DNA binding, high-throughput direct assay, PMID 40015273
- SPOM_SPCC417.15 (SPCC417.15), uncharacterized protein: target of RNA polymerase II cis-regulatory region sequence-specific DNA binding, high-throughput direct assay, PMID 40015273
- SPOM_SPCC417.16 (SPCC417.16), NADH:ubiquinone reductase complex subunit: target of RNA polymerase II cis-regulatory region sequence-specific DNA binding, high-throughput direct assay, PMID 40015273
- tpx1 (SPCC576.03c), thioredoxin peroxidase Tpx1: target of RNA polymerase II cis-regulatory region sequence-specific DNA binding, high-throughput direct assay, PMID 40015273
- SPOM_SPCC576.17C (SPCC576.17c), pyridoxamine/pyridoxine/pyridoxal transmembrane transporter: target of RNA polymerase II cis-regulatory region sequence-specific DNA binding, high-throughput direct assay, PMID 40015273
- duc1 (SPCC594.01), protein duc1: target of RNA polymerase II cis-regulatory region sequence-specific DNA binding, high-throughput direct assay, PMID 40015273
- SPOM_SPCC594.02C (SPCC594.02c), uncharacterized protein: target of RNA polymerase II cis-regulatory region sequence-specific DNA binding, high-throughput direct assay, PMID 40015273
- SPOM_SPCC594.03 (SPCC594.03), uncharacterized protein: target of RNA polymerase II cis-regulatory region sequence-specific DNA binding, high-throughput direct assay, PMID 40015273
- gdh1 (SPCC622.12c), NADP-specific glutamate dehydrogenase Gdh1: target of RNA polymerase II cis-regulatory region sequence-specific DNA binding, high-throughput direct assay, PMID 40015273
- aah1 (SPCC757.12), GPI-anchored glycosyl hydrolase family 13 protein: target of RNA polymerase II cis-regulatory region sequence-specific DNA binding, high-throughput direct assay, PMID 40015273
- gcd1 (SPCC794.01c), glucose-6-phosphate 1-dehydrogenase: target of RNA polymerase II cis-regulatory region sequence-specific DNA binding, high-throughput direct assay, PMID 40015273
- wtf5 (SPCC794.02), wtf antidote-like meiotic drive suppressor Wtf5: target of RNA polymerase II cis-regulatory region sequence-specific DNA binding, high-throughput direct assay, PMID 40015273
- SPOM_SPCC794.04C (SPCC794.04c), transporter: target of RNA polymerase II cis-regulatory region sequence-specific DNA binding, high-throughput direct assay, PMID 40015273
- SPOM_SPCC794.16 (SPCC794.16), uncharacterized protein: target of RNA polymerase II cis-regulatory region sequence-specific DNA binding, high-throughput direct assay, PMID 40015273
- tcb1 (SPCC962.01), tricalbin, C2 domain protein (phospholipid binding) ER-plasma membrane tethering protein Tcb1: target of RNA polymerase II cis-regulatory region sequence-specific DNA binding, high-throughput direct assay, PMID 40015273
- rpl35A01 (SPCP31B10.08c), 60S ribosomal protein eL33: target of RNA polymerase II cis-regulatory region sequence-specific DNA binding, high-throughput direct assay, PMID 40015273
- ade10 (SPCPB16A4.03c), bifunctional IMP cyclohydrolase/phosphoribosylaminoimidazolecarboxamideformyltransferase: target of RNA polymerase II cis-regulatory region sequence-specific DNA binding, high-throughput direct assay, PMID 40015273
- smp4 (SPCPB16A4.07), protein Smp4: target of RNA polymerase II cis-regulatory region sequence-specific DNA binding, high-throughput direct assay, PMID 40015273
- SPOM_SPCTRNAGLY.11 (SPCTRNAGLY.11), tRNA-Gly: target of RNA polymerase II cis-regulatory region sequence-specific DNA binding, high-throughput direct assay, PMID 40015273
- prl3 (SPNCRNA.03), ncRNA: target of RNA polymerase II cis-regulatory region sequence-specific DNA binding, high-throughput direct assay, PMID 40015273
- SPOM_SPNCRNA.100 (SPNCRNA.100), ncRNA: target of RNA polymerase II cis-regulatory region sequence-specific DNA binding, high-throughput direct assay, PMID 40015273
- SPOM_SPNCRNA.1035 (SPNCRNA.1035), ncRNA: target of RNA polymerase II cis-regulatory region sequence-specific DNA binding, high-throughput direct assay, PMID 40015273
- SPOM_SPNCRNA.1054 (SPNCRNA.1054), ncRNA: target of RNA polymerase II cis-regulatory region sequence-specific DNA binding, high-throughput direct assay, PMID 40015273
- SPOM_SPNCRNA.1058 (SPNCRNA.1058), ncRNA: target of RNA polymerase II cis-regulatory region sequence-specific DNA binding, high-throughput direct assay, PMID 40015273
- SPOM_SPNCRNA.1116 (SPNCRNA.1116), ncRNA: target of RNA polymerase II cis-regulatory region sequence-specific DNA binding, high-throughput direct assay, PMID 40015273
- SPOM_SPNCRNA.1133 (SPNCRNA.1133), ncRNA: target of RNA polymerase II cis-regulatory region sequence-specific DNA binding, high-throughput direct assay, PMID 40015273
- SPOM_SPNCRNA.1146 (SPNCRNA.1146), ncRNA: target of RNA polymerase II cis-regulatory region sequence-specific DNA binding, high-throughput direct assay, PMID 40015273
- SPOM_SPNCRNA.1155 (SPNCRNA.1155), ncRNA: target of RNA polymerase II cis-regulatory region sequence-specific DNA binding, high-throughput direct assay, PMID 40015273
- SPOM_SPNCRNA.1156 (SPNCRNA.1156), ncRNA: target of RNA polymerase II cis-regulatory region sequence-specific DNA binding, high-throughput direct assay, PMID 40015273
- SPOM_SPNCRNA.1157 (SPNCRNA.1157), ncRNA: target of RNA polymerase II cis-regulatory region sequence-specific DNA binding, high-throughput direct assay, PMID 40015273
- SPOM_SPNCRNA.1158 (SPNCRNA.1158), ncRNA: target of RNA polymerase II cis-regulatory region sequence-specific DNA binding, high-throughput direct assay, PMID 40015273
- SPOM_SPNCRNA.1165 (SPNCRNA.1165), ncRNA: target of RNA polymerase II cis-regulatory region sequence-specific DNA binding, high-throughput direct assay, PMID 40015273
- SPOM_SPNCRNA.1195 (SPNCRNA.1195), ncRNA: target of RNA polymerase II cis-regulatory region sequence-specific DNA binding, high-throughput direct assay, PMID 40015273
- SPOM_SPNCRNA.1218 (SPNCRNA.1218), ncRNA: target of RNA polymerase II cis-regulatory region sequence-specific DNA binding, high-throughput direct assay, PMID 40015273
- SPOM_SPNCRNA.1223 (SPNCRNA.1223), ncRNA: target of RNA polymerase II cis-regulatory region sequence-specific DNA binding, high-throughput direct assay, PMID 40015273
- SPOM_SPNCRNA.1258 (SPNCRNA.1258), ncRNA: target of RNA polymerase II cis-regulatory region sequence-specific DNA binding, high-throughput direct assay, PMID 40015273
- SPOM_SPNCRNA.1259 (SPNCRNA.1259), ncRNA: target of RNA polymerase II cis-regulatory region sequence-specific DNA binding, high-throughput direct assay, PMID 40015273
- SPOM_SPNCRNA.1260 (SPNCRNA.1260), ncRNA: target of RNA polymerase II cis-regulatory region sequence-specific DNA binding, high-throughput direct assay, PMID 40015273
- SPOM_SPNCRNA.1305 (SPNCRNA.1305), ncRNA: target of RNA polymerase II cis-regulatory region sequence-specific DNA binding, high-throughput direct assay, PMID 40015273
- SPOM_SPNCRNA.1389 (SPNCRNA.1389), ncRNA: target of RNA polymerase II cis-regulatory region sequence-specific DNA binding, high-throughput direct assay, PMID 40015273
- SPOM_SPNCRNA.1390 (SPNCRNA.1390), ncRNA: target of RNA polymerase II cis-regulatory region sequence-specific DNA binding, high-throughput direct assay, PMID 40015273
- prl14 (SPNCRNA.14), ncRNA: target of RNA polymerase II cis-regulatory region sequence-specific DNA binding, high-throughput direct assay, PMID 40015273
- SPOM_SPNCRNA.1425 (SPNCRNA.1425), ncRNA: target of RNA polymerase II cis-regulatory region sequence-specific DNA binding, high-throughput direct assay, PMID 40015273
- SPOM_SPNCRNA.1441 (SPNCRNA.1441), ncRNA: target of RNA polymerase II cis-regulatory region sequence-specific DNA binding, high-throughput direct assay, PMID 40015273
- SPOM_SPNCRNA.1453 (SPNCRNA.1453), ncRNA: target of RNA polymerase II cis-regulatory region sequence-specific DNA binding, high-throughput direct assay, PMID 40015273
- SPOM_SPNCRNA.1460 (SPNCRNA.1460), ncRNA: target of RNA polymerase II cis-regulatory region sequence-specific DNA binding, high-throughput direct assay, PMID 40015273
- SPOM_SPNCRNA.1471 (SPNCRNA.1471), ncRNA: target of RNA polymerase II cis-regulatory region sequence-specific DNA binding, high-throughput direct assay, PMID 40015273
- SPOM_SPNCRNA.1480 (SPNCRNA.1480), ncRNA: target of RNA polymerase II cis-regulatory region sequence-specific DNA binding, high-throughput direct assay, PMID 40015273
- SPOM_SPNCRNA.1547 (SPNCRNA.1547), ncRNA: target of RNA polymerase II cis-regulatory region sequence-specific DNA binding, high-throughput direct assay, PMID 40015273
- SPOM_SPNCRNA.1548 (SPNCRNA.1548), ncRNA: target of RNA polymerase II cis-regulatory region sequence-specific DNA binding, high-throughput direct assay, PMID 40015273
- SPOM_SPNCRNA.1553 (SPNCRNA.1553), ncRNA: target of RNA polymerase II cis-regulatory region sequence-specific DNA binding, high-throughput direct assay, PMID 40015273
- SPOM_SPNCRNA.1554 (SPNCRNA.1554), ncRNA: target of RNA polymerase II cis-regulatory region sequence-specific DNA binding, high-throughput direct assay, PMID 40015273
- SPOM_SPNCRNA.1571 (SPNCRNA.1571), ncRNA: target of RNA polymerase II cis-regulatory region sequence-specific DNA binding, high-throughput direct assay, PMID 40015273
- SPOM_SPNCRNA.1598 (SPNCRNA.1598), ncRNA: target of RNA polymerase II cis-regulatory region sequence-specific DNA binding, high-throughput direct assay, PMID 40015273
- SPOM_SPNCRNA.1599 (SPNCRNA.1599), ncRNA: target of RNA polymerase II cis-regulatory region sequence-specific DNA binding, high-throughput direct assay, PMID 40015273
- SPOM_SPNCRNA.1604 (SPNCRNA.1604), ncRNA: target of RNA polymerase II cis-regulatory region sequence-specific DNA binding, high-throughput direct assay, PMID 40015273
- SPOM_SPNCRNA.1605 (SPNCRNA.1605), ncRNA: target of RNA polymerase II cis-regulatory region sequence-specific DNA binding, high-throughput direct assay, PMID 40015273
- SPOM_SPNCRNA.1609 (SPNCRNA.1609), ncRNA: target of RNA polymerase II cis-regulatory region sequence-specific DNA binding, high-throughput direct assay, PMID 40015273
- SPOM_SPNCRNA.1622 (SPNCRNA.1622), ncRNA: target of RNA polymerase II cis-regulatory region sequence-specific DNA binding, high-throughput direct assay, PMID 40015273
- SPOM_SPNCRNA.1645 (SPNCRNA.1645), ncRNA: target of RNA polymerase II cis-regulatory region sequence-specific DNA binding, high-throughput direct assay, PMID 40015273
- SPOM_SPNCRNA.1672 (SPNCRNA.1672), ncRNA: target of RNA polymerase II cis-regulatory region sequence-specific DNA binding, high-throughput direct assay, PMID 40015273
- SPOM_SPNCRNA.1673 (SPNCRNA.1673), ncRNA: target of RNA polymerase II cis-regulatory region sequence-specific DNA binding, high-throughput direct assay, PMID 40015273
- SPOM_SPNCRNA.1674 (SPNCRNA.1674), ncRNA: target of RNA polymerase II cis-regulatory region sequence-specific DNA binding, high-throughput direct assay, PMID 40015273
- SPOM_SPNCRNA.1695 (SPNCRNA.1695), ncRNA: target of RNA polymerase II cis-regulatory region sequence-specific DNA binding, high-throughput direct assay, PMID 40015273
- SPOM_SPNCRNA.171 (SPNCRNA.171), ncRNA: target of RNA polymerase II cis-regulatory region sequence-specific DNA binding, high-throughput direct assay, PMID 40015273
- SPOM_SPNCRNA.200 (SPNCRNA.200), ncRNA: target of RNA polymerase II cis-regulatory region sequence-specific DNA binding, high-throughput direct assay, PMID 40015273
- SPOM_SPNCRNA.213 (SPNCRNA.213), ncRNA: target of RNA polymerase II cis-regulatory region sequence-specific DNA binding, high-throughput direct assay, PMID 40015273
- SPOM_SPNCRNA.253 (SPNCRNA.253), ncRNA: target of RNA polymerase II cis-regulatory region sequence-specific DNA binding, high-throughput direct assay, PMID 40015273
- prl26 (SPNCRNA.26), ncRNA: target of RNA polymerase II cis-regulatory region sequence-specific DNA binding, high-throughput direct assay, PMID 40015273
- SPOM_SPNCRNA.292 (SPNCRNA.292), ncRNA: target of RNA polymerase II cis-regulatory region sequence-specific DNA binding, high-throughput direct assay, PMID 40015273
- SPOM_SPNCRNA.313 (SPNCRNA.313), ncRNA: target of RNA polymerase II cis-regulatory region sequence-specific DNA binding, high-throughput direct assay, PMID 40015273
- prl32 (SPNCRNA.32), ncRNA: target of RNA polymerase II cis-regulatory region sequence-specific DNA binding, high-throughput direct assay, PMID 40015273
- SPOM_SPNCRNA.397 (SPNCRNA.397), ncRNA: target of RNA polymerase II cis-regulatory region sequence-specific DNA binding, high-throughput direct assay, PMID 40015273
- SPOM_SPNCRNA.466 (SPNCRNA.466), ncRNA: target of RNA polymerase II cis-regulatory region sequence-specific DNA binding, high-throughput direct assay, PMID 40015273
- SPOM_SPNCRNA.467 (SPNCRNA.467), ncRNA: target of RNA polymerase II cis-regulatory region sequence-specific DNA binding, high-throughput direct assay, PMID 40015273
- SPOM_SPNCRNA.471 (SPNCRNA.471), ncRNA: target of RNA polymerase II cis-regulatory region sequence-specific DNA binding, high-throughput direct assay, PMID 40015273
- SPOM_SPNCRNA.472 (SPNCRNA.472), ncRNA: target of RNA polymerase II cis-regulatory region sequence-specific DNA binding, high-throughput direct assay, PMID 40015273
- SPOM_SPNCRNA.477 (SPNCRNA.477), ncRNA: target of RNA polymerase II cis-regulatory region sequence-specific DNA binding, high-throughput direct assay, PMID 40015273
- SPOM_SPNCRNA.488 (SPNCRNA.488), ncRNA: target of RNA polymerase II cis-regulatory region sequence-specific DNA binding, high-throughput direct assay, PMID 40015273
- SPOM_SPNCRNA.529 (SPNCRNA.529), ncRNA: target of RNA polymerase II cis-regulatory region sequence-specific DNA binding, high-throughput direct assay, PMID 40015273
- prl53 (SPNCRNA.53), ncRNA: target of RNA polymerase II cis-regulatory region sequence-specific DNA binding, high-throughput direct assay, PMID 40015273
- SPOM_SPNCRNA.571 (SPNCRNA.571), ncRNA: target of RNA polymerase II cis-regulatory region sequence-specific DNA binding, high-throughput direct assay, PMID 40015273
- SPNCRNA.5824: target of RNA polymerase II cis-regulatory region sequence-specific DNA binding, high-throughput direct assay, PMID 40015273
- SPOM_SPNCRNA.603 (SPNCRNA.603), ncRNA: target of RNA polymerase II cis-regulatory region sequence-specific DNA binding, high-throughput direct assay, PMID 40015273
- SPOM_SPNCRNA.619 (SPNCRNA.619), ncRNA: target of RNA polymerase II cis-regulatory region sequence-specific DNA binding, high-throughput direct assay, PMID 40015273
- SPOM_SPNCRNA.625 (SPNCRNA.625), ncRNA: target of RNA polymerase II cis-regulatory region sequence-specific DNA binding, high-throughput direct assay, PMID 40015273
- SPOM_SPNCRNA.626 (SPNCRNA.626), ncRNA: target of RNA polymerase II cis-regulatory region sequence-specific DNA binding, high-throughput direct assay, PMID 40015273
- SPOM_SPNCRNA.627 (SPNCRNA.627), ncRNA: target of RNA polymerase II cis-regulatory region sequence-specific DNA binding, high-throughput direct assay, PMID 40015273
- SPOM_SPNCRNA.628 (SPNCRNA.628), ncRNA: target of RNA polymerase II cis-regulatory region sequence-specific DNA binding, high-throughput direct assay, PMID 40015273
- SPOM_SPNCRNA.679 (SPNCRNA.679), ncRNA: target of RNA polymerase II cis-regulatory region sequence-specific DNA binding, high-throughput direct assay, PMID 40015273
- SPOM_SPNCRNA.724 (SPNCRNA.724), ncRNA: target of RNA polymerase II cis-regulatory region sequence-specific DNA binding, high-throughput direct assay, PMID 40015273
- SPOM_SPNCRNA.777 (SPNCRNA.777), ncRNA: target of RNA polymerase II cis-regulatory region sequence-specific DNA binding, high-throughput direct assay, PMID 40015273
- SPOM_SPNCRNA.779 (SPNCRNA.779), ncRNA: target of RNA polymerase II cis-regulatory region sequence-specific DNA binding, high-throughput direct assay, PMID 40015273
- SPOM_SPNCRNA.781 (SPNCRNA.781), ncRNA: target of RNA polymerase II cis-regulatory region sequence-specific DNA binding, high-throughput direct assay, PMID 40015273
- SPOM_SPNCRNA.807 (SPNCRNA.807), ncRNA: target of RNA polymerase II cis-regulatory region sequence-specific DNA binding, high-throughput direct assay, PMID 40015273
- SPOM_SPNCRNA.826 (SPNCRNA.826), ncRNA: target of RNA polymerase II cis-regulatory region sequence-specific DNA binding, high-throughput direct assay, PMID 40015273
- SPOM_SPNCRNA.831 (SPNCRNA.831), ncRNA: target of RNA polymerase II cis-regulatory region sequence-specific DNA binding, high-throughput direct assay, PMID 40015273
- SPOM_SPNCRNA.861 (SPNCRNA.861), ncRNA: target of RNA polymerase II cis-regulatory region sequence-specific DNA binding, high-throughput direct assay, PMID 40015273
- SPOM_SPNCRNA.863 (SPNCRNA.863), ncRNA: target of RNA polymerase II cis-regulatory region sequence-specific DNA binding, high-throughput direct assay, PMID 40015273
- SPOM_SPNCRNA.872 (SPNCRNA.872), ncRNA: target of RNA polymerase II cis-regulatory region sequence-specific DNA binding, high-throughput direct assay, PMID 40015273
- SPOM_SPNCRNA.873 (SPNCRNA.873), ncRNA: target of RNA polymerase II cis-regulatory region sequence-specific DNA binding, high-throughput direct assay, PMID 40015273
- SPOM_SPNCRNA.917 (SPNCRNA.917), ncRNA: target of RNA polymerase II cis-regulatory region sequence-specific DNA binding, high-throughput direct assay, PMID 40015273
- SPOM_SPNCRNA.92 (SPNCRNA.92), ncRNA: target of RNA polymerase II cis-regulatory region sequence-specific DNA binding, high-throughput direct assay, PMID 40015273
- SPOM_SPNCRNA.93 (SPNCRNA.93), ncRNA: target of RNA polymerase II cis-regulatory region sequence-specific DNA binding, high-throughput direct assay, PMID 40015273
- SPOM_SPNCRNA.954 (SPNCRNA.954), ncRNA: target of RNA polymerase II cis-regulatory region sequence-specific DNA binding, high-throughput direct assay, PMID 40015273
- SPOM_SPNCRNA.963 (SPNCRNA.963), ncRNA: target of RNA polymerase II cis-regulatory region sequence-specific DNA binding, high-throughput direct assay, PMID 40015273
- SPOM_SPNCRNA.988 (SPNCRNA.988), ncRNA: target of RNA polymerase II cis-regulatory region sequence-specific DNA binding, high-throughput direct assay, PMID 40015273
- SPOM_SPNCRNA.989 (SPNCRNA.989), ncRNA: target of RNA polymerase II cis-regulatory region sequence-specific DNA binding, high-throughput direct assay, PMID 40015273
- SPOM_SPNCRNA.990 (SPNCRNA.990), ncRNA: target of RNA polymerase II cis-regulatory region sequence-specific DNA binding, high-throughput direct assay, PMID 40015273
- snoR56 (SPSNORNA.16), ncRNA: target of RNA polymerase II cis-regulatory region sequence-specific DNA binding, high-throughput direct assay, PMID 40015273
- sno12 (SPSNORNA.32), ncRNA: target of RNA polymerase II cis-regulatory region sequence-specific DNA binding, high-throughput direct assay, PMID 40015273
- snR94 (SPSNORNA.46), ncRNA: target of RNA polymerase II cis-regulatory region sequence-specific DNA binding, high-throughput direct assay, PMID 40015273

Regulon: atf1 regulon
Regulator gene: SPBC29B5.01, Atf-CREB family transcription factor Atf1
